MNXR114076: 6-deoxy-6-sulfofructose-1-phosphate (2S)-3-sulfolactaldehyde-lyase (glycerone-phosphate-forming)

Reaction: (2S)-3-sulfolactaldehyde (MNXM145743) + dihydroxyacetone phosphate (MNXM77) = 6-deoxy-6-sulfo-D-fructose 1-phosphate (MNXM145746)
Mass and charge balanced.
Compounds:
- (2S)-3-sulfolactaldehyde (MNXM145743; chebi:90109), C3H5O5S, charge -1, SMILES O=C[C@H](O)CS(=O)(=O)[O-]
- dihydroxyacetone phosphate (MNXM77; chebi:57642), C3H5O6P, charge -2, SMILES O=C(CO)COP(=O)([O-])[O-]
- 6-deoxy-6-sulfo-D-fructose 1-phosphate (MNXM145746; chebi:77134), C6H10O11PS, charge -3, SMILES O=P([O-])([O-])OCC1(O)O[C@H](CS(=O)(=O)[O-])[C@@H](O)[C@@H]1O
EC numbers: 4.1.2.57 (sulfofructosephosphate aldolase)

The same reaction in each source database:
- KEGG R10760 (6-deoxy-6-sulfofructose-1-phosphate (2S)-3-sulfolactaldehyde-lyase (glycerone-phosphate-forming)): 6-Deoxy-6-sulfo-D-fructose 1-phosphate <=> Glycerone phosphate + (2S)-3-Sulfolactaldehyde
- MetaCyc RXN-15298: 6-deoxy-6-sulfo-D-fructose 1-phosphate => (2S)-3-sulfolactaldehyde + glycerone phosphate
- Rhea 40515: 6-deoxy-6-sulfo-D-fructose 1-phosphate = (2S)-3-sulfolactaldehyde + dihydroxyacetone phosphate
- ModelSEED rxn42916: 6-deoxy-6-sulfo-D-fructose 1-phosphate = Glycerone-phosphate + 2-Hydroxy-3-oxopropane-1-sulfonate
